MNXR132177: reaction in the MetaNetX namespace

Reaction: Enzyme-ligand complex (MNXM162296) = Glycine oxidase (MNXM162839) + benzoate (MNXM217)
Not balanced or not checked.
Compounds:
- Enzyme-ligand complex (MNXM162296; sabiorkM:29030)
- Glycine oxidase (MNXM162839; sabiorkM:29062)
- benzoate (MNXM217; chebi:16150), C7H5O2, charge -1, SMILES O=C([O-])C1=CC=CC=C1

The same reaction in each source database:
- SABIO-RK 13618: Benzoate + Glycine oxidase = Enzyme-ligand complex
